Class: transporter

Members:
- Peptide transporter 1: SLC15A1 (solute carrier family 15 member 1)
- Peptide transporter 2: SLC15A2 (solute carrier family 15 member 2)
- Peptide transporter 3: SLC15A3 (solute carrier family 15 member 3)
- Peptide transporter 4: SLC15A4 (solute carrier family 15 member 4)

Target family: SLC15 family of peptide transporters